Pathway: tetrahydrofolate interconversion
Organism: Synechococcus sp. (strain RCC307)

Class: One-carbon metabolism

Member: Bifunctional protein FolD, gene folD (SynRCC307_0749), UniProt A5GRZ3, EC 1.5.1.5, 3.5.4.9
  (6R)-5,10-methylene-5,6,7,8-tetrahydrofolate + NADP(+) = (6R)-5,10-methenyltetrahydrofolate + NADPH [RHEA:22812]
  (6R)-5,10-methenyltetrahydrofolate + H2O = (6R)-10-formyltetrahydrofolate + H(+) [RHEA:23700]
  Function: Catalyzes the oxidation of 5,10-methylenetetrahydrofolate to 5,10-methenyltetrahydrofolate and then the hydrolysis of 5,10-methenyltetrahydrofolate to 10-formyltetrahydrofolate.
  Evidence for the pathway: by sequence model
Member: Serine hydroxymethyltransferase, gene glyA (SynRCC307_2328), UniProt A5GWH2, EC 2.1.2.1
  (6R)-5,10-methylene-5,6,7,8-tetrahydrofolate + glycine + H2O = (6S)-5,6,7,8-tetrahydrofolate + L-serine [RHEA:15481]
  Cofactors: pyridoxal 5'-phosphate
  Location: Cytoplasm
  Function: Catalyzes the reversible interconversion of serine and glycine with tetrahydrofolate (THF) serving as the one-carbon carrier. This reaction serves as the major source of one-carbon groups required for the biosynthesis of purines, thymidylate, methionine, and other important biomolecules. Also exhibits THF-independent aldolase activity toward beta-hydroxyamino acids, producing glycine and aldehydes, via a retro-aldol mechanism.
  Evidence for the pathway: by sequence model
